4alpha,14alpha-dimethyl-cholesta-8-enol (cpd24473) in ModelSEED biochemistry

formula C29H50O, charge 0, mass 414.0; SMILES CC(C)CCC[C@@H](C)[C@H]1CC[C@@]2(C)C3=C(CC[C@]12C)[C@@]1(C)CC[C@H](O)[C@@H](C)[C@@H]1CC3; InChIKey IXVNEXDHXGHWLS-PMIIOQGLSA-N

Synonyms: 31-nor-24(25)-dihydrolanosterol

MetaCyc CPD-4182

Formed in:
- 24(25)-dihydrocycloartenol <=> 4alpha,14alpha-dimethyl-cholesta-8-enol (rxn23917, EC 5.3.3.-)
- 31-norcycloartanol <=> 4alpha,14alpha-dimethyl-cholesta-8-enol (rxn60180)
Consumed in:
- 3 O2 + 3 Reduced flavin + 4alpha,14alpha-dimethyl-cholesta-8-enol <=> 4 H2O + Formate + 4 H+ + 3 Flavin + 4alpha-methyl-cholesta-8,14-dienol (rxn58640)
- O2 + Reduced flavin + 4alpha,14alpha-dimethyl-cholesta-8-enol <=> H2O + H+ + Flavin + 4alpha-hydroxymethyl-14alpha-methyl-cholesta-8-enol (rxn59120)